Text mining of the figure suggests these Homo sapiens genes: BCR

Caption: Graphical representation of the FcγR effector functions. (a) Natural killer cell antibody‐dependent cell‐mediated cytotoxicity via FcγRIIIa. (b) Antibody‐dependent cell‐mediated phagocytosis, and/or trogocytosis of large immune complexes, by professional phagocytes via activating FcγR such as FcγRIIIa and FcγRIIa. Biological sequelae include the destruction of the ingested complexes which may also feed antigen into antigen‐presentation pathways of antigen‐presenting cells (APCs). (c) Inhibition of cell activation by FcγRIIb. The immunoreceptor tyrosine activation motif (ITAM)‐mediated signaling of B‐cell antigen receptors (left) or of activating FcγR (right) on innate immune cells such as macrophages and basophils is inhibited by IgG Fc‐mediated co‐cross‐linking of these activating receptors with the inhibitory FcγRIIb. This leads to phosphorylation of the FcγRIIb immunoreceptor tyrosine‐based inhibitory motif (ITIM) and consequently recruits the phosphatases that modulate the ITAM‐driven signaling responses leading to diminished cell responses. (d) Sweeping or internalization of small immune complexes leading to their removal and, in APC, to enhanced immune responses. (e) Scaffolding in which the FcγRs play a passive role. Typically involving FcγRIIb, no signal is generated in the effector cell but “super‐cross‐linking” of the opsonizing antibody by the FcγR on one cell generates a signal in the conjugated target cell, for example, induction of apoptosis or activation in agonistic expansion of cells and/or their secretion of cytokines. In extreme cases, this leads to life‐threatening cytokine storm. ADCC, antibody‐dependent cell‐mediated cytotoxicity; Ag, antigen; BCR, B‐cell receptor; Ig, immunoglobulin; NK, natural killer.
Paper: Harnessing the immune system via FcγR function in immune therapy: a pathway to next‐gen mAbs. Alicia M Chenoweth, et al. Immunol Cell Biol. 2020 Apr 12 :10.1111/imcb.12326. PMC7228307, Figure 1
Pathway figure: Graphical representation of the FcGR effector functions
